Curated chemical-gene interactions, Comparative Toxicogenomics Database
Organism: Sula leucogaster

Interactions in context:
- MC1R protein polymorphism affects the chemical synthesis of the compound (PMID 22351934)

Compound: phaeomelanin (MeSH C016042)
